Pathway: 7,8-dihydroneopterin triphosphate biosynthesis
Organism: Yersinia pseudotuberculosis serotype O:1b (strain IP 31758)

Class: Cofactor biosynthesis

Sub-pathway: 7,8-dihydroneopterin triphosphate from GTP
Step 1 of 1: GTP cyclohydrolase 1, gene folE (YpsIP31758_2470), UniProt A7FJL1, EC 3.5.4.16
  GTP + H2O = 7,8-dihydroneopterin 3'-triphosphate + formate + H(+) [RHEA:17473]
  Evidence for the pathway: by sequence model
